# C-C motif chemokine 16
KEGG ortholog K21093
Symbol: CCL16

Pathways
- Cytokine-cytokine receptor interaction (map04060)
- Viral protein interaction with cytokine and cytokine receptor (map04061)
- Chemokine signaling pathway (map04062)

Functional classification
- KEGG Orthology (KO) > Brite Hierarchies > Protein families: signaling and cellular processes > Cytokines and neuropeptides
- Cytokines and neuropeptides > Cytokines > Chemokines

Genes in model organisms
- Homo sapiens (human): CCL16

References
- Hedrick JA et al. Characterization of a novel CC chemokine, HCC-4, whose expression is increased by interleukin-10. Blood 91:4242-7 (1998) PMID:9596672
